RHEA:54244: 1-hexadecanoyl-2-(9Z-octadecenoyl)-sn-glycerol + CDP-choline = 1-hexadecanoyl-2-(9Z-octadecenoyl)-sn-glycero-3-phosphocholine + CMP + H(+)

Left side:
- 1-hexadecanoyl-2-(9Z-octadecenoyl)-sn-glycerol [1-palmitoyl-2-oleoyl-sn-glycerol]: CHEBI:75466; formula C37H70O5, charge 0; SMILES CCCCCCCC/C=C\CCCCCCCC(=O)O[C@@H](CO)COC(=O)CCCCCCCCCCCCCCC
- CDP-choline [CDP-choline(1−)]: CHEBI:58779; formula C14H25N4O11P2, charge -1; SMILES C[N+](C)(C)CCOP(=O)([O-])OP(=O)([O-])OC[C@H]1O[C@@H](n2ccc(N)nc2=O)[C@H](O)[C@@H]1O
Right side:
- 1-hexadecanoyl-2-(9Z-octadecenoyl)-sn-glycero-3-phosphocholine: CHEBI:73001; formula C42H82NO8P, charge 0; SMILES CCCCCCCC/C=C\CCCCCCCC(=O)O[C@H](COC(=O)CCCCCCCCCCCCCCC)COP(=O)([O-])OCC[N+](C)(C)C
- CMP [cytidine 5'-monophosphate(2−)]: CHEBI:60377; formula C9H12N3O8P, charge -2; SMILES Nc1ccn([C@@H]2O[C@H](COP(=O)([O-])[O-])[C@@H](O)[C@H]2O)c(=O)n1
- H(+) [hydron]: CHEBI:15378; formula H, charge 1; SMILES [H+]
Reaction SMILES (left to right): CCCCCCCC/C=C\CCCCCCCC(=O)O[C@@H](CO)COC(=O)CCCCCCCCCCCCCCC.C[N+](C)(C)CCOP(=O)([O-])OP(=O)([O-])OC[C@H]1O[C@@H](N2C=CC(N)=NC2=O)[C@H](O)[C@@H]1O>>CCCCCCCC/C=C\CCCCCCCC(=O)O[C@H](COC(=O)CCCCCCCCCCCCCCC)COP(=O)([O-])OCC[N+](C)(C)C.NC1=NC(=O)N([C@@H]2O[C@H](COP(=O)([O-])[O-])[C@@H](O)[C@H]2O)C=C1.[H+]
Status: approved, chemically balanced.
Gene Ontology function: GO:0004142 diacylglycerol cholinephosphotransferase activity
Specific form of: CDP-choline + a 1,2-diacyl-sn-glycerol = a 1,2-diacyl-sn-glycero-3-phosphocholine + CMP + H(+) (RHEA:32939)

Enzymes curated in Swiss-Prot (13 proteins, 8 organisms):
- Homo sapiens (Human): CHPT1, Cholinephosphotransferase 1 (Q8WUD6; physiological direction left-to-right; experimental; PMID:10893425); CEPT1, Choline/ethanolaminephosphotransferase 1 (Q9Y6K0; physiological direction left-to-right; experimental; PMID:10191259)
- Bos taurus (Bovine): CHPT1, Cholinephosphotransferase 1 (Q1LZE6; physiological direction left-to-right; by similarity)
- Danio rerio (Zebrafish) (Brachydanio rerio): chpt1, Cholinephosphotransferase 1 (Q7ZW02; physiological direction left-to-right; by similarity)
- Gallus gallus (Chicken): CHPT1, Cholinephosphotransferase 1 (Q5ZHQ5; physiological direction left-to-right; by similarity); CEPT1, Choline/ethanolaminephosphotransferase 1 (Q5ZKD1; physiological direction left-to-right; by similarity)
- Mus musculus (Mouse): Cept1, Choline/ethanolaminephosphotransferase 1 (Q8BGS7; physiological direction left-to-right; by similarity); Chpt1, Cholinephosphotransferase 1 (Q8C025; physiological direction left-to-right; by similarity)
- Rattus norvegicus (Rat): Chpt1, Cholinephosphotransferase 1 (Q66H21; physiological direction left-to-right; by similarity); Cept1, Choline/ethanolaminephosphotransferase 1 (Q6AXM5; physiological direction left-to-right; by similarity)
- Xenopus laevis (African clawed frog): chpt1, Cholinephosphotransferase 1 (Q4KLV1; physiological direction left-to-right; by similarity); cept1, Choline/ethanolaminephosphotransferase 1 (Q7ZYQ3; physiological direction left-to-right; by similarity)
- Xenopus tropicalis (Western clawed frog) (Silurana tropicalis): cept1, Choline/ethanolaminephosphotransferase 1 (Q28H54; physiological direction left-to-right; by similarity)

Literature: PMID:10191259, PMID:10893425
